Organism: Mus musculus

Ligands in cell-cell communication lists:
Igfbp1 (Insulin-like growth factor-binding protein 1): listed by OmniPath ligrecextra; inhibition; PMID 22578544, 10407151, 10810289, 33961781
Igfbp2 (Insulin-like growth factor-binding protein 2): listed by OmniPath ligrecextra; inhibition; PMID 8781553, 1714916, 2465304
Igfbp3 (Insulin-like growth factor-binding protein 3): listed by OmniPath ligrecextra; inhibition; PMID 9446566, 22578544, 10407151, 11749962, 11600567, 9497324
Igfbp4 (Insulin-like growth factor-binding protein 4): listed by OmniPath ligrecextra; inhibition; PMID 9722589, 10407151, 37398436, 16189514, 33961781
Igfbp5 (Insulin-like growth factor-binding protein 5): listed by OmniPath ligrecextra; inhibition; PMID 10407151, 9497324, 16189514, 33961781
Igfbp6 (Insulin-like growth factor-binding protein 6): listed by OmniPath ligrecextra; inhibition; PMID 7683646, 10407151, 16713569, 33961781

Receptor: Igf2
Protein name: Insulin-like growth factor 2